A drug

Properties:
- Component: L-Arginine, L-Arginine hydrochloride

Efficacy:
- Antihyperammonemic

The drug described above: L-Arginine and L-arginine hydrochloride
KEGG drug D08754
Also called: Argi-U (TN)

Classification:
- Therapeutic category of drugs in Japan > 3  Agents affecting metabolism > 39  Other agents affecting metabolism > 399  Miscellaneous > 3999  Others

Comment:
- Therapeutic category: 3999
- Product: D08754<JP>

Cross-references:
- PubChem: 96025437
